A KEGG ortholog group

This ortholog is cytochrome P450 family 89 subfamily A9.
KEGG ortholog K24187
Symbol: CYP89A9
EC: 1.14.-.-

[Genes in model organisms]
- Arabidopsis thaliana (thale cress): CYP89A9
